Organism: Bos taurus
Type: enzyme
EC: 2.7.11.18
General function: Involved in actin binding
Specific function: Calcium/calmodulin-dependent myosin light chain kinase implicated in smooth muscle contraction via phosphorylation of myosin light chains (MLC). Also regulates actin-myosin interaction through a non-kinase activity. Phosphorylates PTK2B/PYK2 and myosin light-chains. Involved in the inflammatory response (e.g. apoptosis, vascular permeability, leukocyte diapedesis), cell motility and morphology, airway hyperreactivity and other activities relevant to asthma. Required for tonic airway smooth muscle contraction that is necessary for physiological and asthmatic airway resistance. Necessary for gastrointestinal motility. Implicated in the regulation of endothelial as well as vascular permeability, probably via the regulation of cytoskeletal rearrangements. In the nervous system it has been shown to control the growth initiation of astrocytic processes in culture and to participate in transmitter release at synapses formed between cultured sympathetic ganglion cells. Critical participant in signaling sequences that result in fibroblast apoptosis. Plays a role in the regulation of epithelial cell survival. Required for epithelial wound healing, especially during actomyosin ring contraction during purse-string wound closure. Mediates RhoA-dependent membrane blebbing. Triggers TRPC5 channel activity in a calcium-dependent signaling, by inducing its subcellular localization at the plasma membrane. Promotes cell migration (including tumor cells) and tumor metastasis. PTK2B/PYK2 activation by phosphorylation mediates ITGB2 activation and is thus essential to trigger neutrophil transmigration during acute lung injury (ALI). May regulate optic nerve head astrocyte migration. Probably involved in mitotic cytoskeletal regulation. Regulates tight junction probably by modulating ZO-1 exchange in the perijunctional actomyosin ring. Mediates burn-induced microvascular barrier injury; triggers endothelial contraction in the development of microvascular hyperpermeability by phosphorylating MLC. Essential for intestinal barrier dysfunction. Mediates Giardia spp.-mediated reduced epithelial barrier function during giardiasis intestinal infection via reorganization of cytoskeletal F-actin and tight junctional ZO-1. Necessary for hypotonicity-induced Ca(2+) entry and subsequent activation of volume-sensitive organic osmolyte/anion channels (VSOAC) in cervical cancer cells (By similarity).

## Reactions
Myosin light chain 3 => Myosin light chain 3 + Hydrogen phosphate

## Associated metabolites
Magnesium; ADP

## Pathways
Intracellular Signalling Through Prostacyclin Receptor and Prostacyclin (SMP0107998); Muscle/Heart Contraction (SMP0119378); Rac 1 cell motility signaling pathway (SMP0100484); Rac 1 Cell Motility Signaling Pathway (SMP0120885)

Protein: Myosin light chain kinase, smooth muscle (gene MYLK, UniProt Q28824, BMDBP00459)